# Excitatory amino acid transporter 1
Class: transporter
Family: Glutamate transporter subfamily
Genes: human SLC1A3; mouse Slc1a3; rat Slc1a3

Ligands:
DL-TBOA (inhibitor, inhibition, non-selective; pKB 5.0; human; PMID 9463476)
UCPH-101 (inhibitor, inhibition, non-selective; pIC50 6.9; human; membrane potential assay; PMID 19161278)
[3H]D-aspartic acid (non-selective; human)
[3H]ETB-TBOA (binding, non-selective; pKd 7.8; rat; PMID 17047096)
[3H]L-aspartic acid (non-selective; human)
[3H]SYM2081 (non-selective; human)